A drug

[Properties]
Formula: C11H12N4O3S
Exact mass: 280.0630
Mol weight: 280.31

[Efficacy]
Antibacterial

[Targets]
dihydropteroate synthase

[Class]
Antibacterial
DG01787  Sulfonamide antibacterial
DG01786  Long-acting sulfonamide

Name of this drug: Sulfalene (USAN)
KEGG drug D01216
Also called: Sulfamethopyrazine (JAN); Kelfizina (TN)

[Classification]
Anatomical Therapeutic Chemical (ATC) classification > J ANTIINFECTIVES FOR SYSTEMIC USE > J01 ANTIBACTERIALS FOR SYSTEMIC USE > J01E SULFONAMIDES AND TRIMETHOPRIM > J01ED Long-acting sulfonamides > J01ED02 Sulfalene
Drug groups > Antibacterial > DG01787  Sulfonamide antibacterial > DG01786  Long-acting sulfonamide
Antimicrobials > Antibacterials > Folic acid biosynthesis inhibitor > Long-acting sulfonamide

[Comment]
Same as: C12616
ATC code: J01ED02

[Cross-references]
CAS: 152-47-6
PubChem: 7848279
LigandBox: D01216
NIKKAJI: J3.271I
